Pathway: fatty acid biosynthesis
Organism: Escherichia coli (strain SMS-3-5 / SECEC)

Class: Lipid metabolism

Member: Acyl carrier protein, gene acpP (EcSMS35_2033), UniProt B1LI51
  Location: Cytoplasm
  Function: Carrier of the growing fatty acid chain in fatty acid biosynthesis.
  Evidence for the pathway: by sequence model
Member: 3-hydroxydecanoyl-[acyl-carrier-protein] dehydratase, gene fabA (EcSMS35_2166), UniProt B1LJQ9, EC 4.2.1.59, 5.3.3.14
  a (3R)-hydroxyacyl-[ACP] = a (2E)-enoyl-[ACP] + H2O [RHEA:13097]
  (3R)-hydroxydecanoyl-[ACP] = (2E)-decenoyl-[ACP] + H2O [RHEA:41860]
  (2E)-decenoyl-[ACP] = (3Z)-decenoyl-[ACP] [RHEA:23568]
  Location: Cytoplasm
  Function: Necessary for the introduction of cis unsaturation into fatty acids. Catalyzes the dehydration of (3R)-3-hydroxydecanoyl-ACP to E-(2)-decenoyl-ACP and then its isomerization to Z-(3)-decenoyl-ACP. Can catalyze the dehydratase reaction for beta-hydroxyacyl-ACPs with saturated chain lengths up to 16:0, being most active on intermediate chain length.
  Evidence for the pathway: by sequence model
